MNXR171746: reaction in the MetaNetX namespace

Reaction: N-octanoylsphing-4-enine (MNXM147181) + phosphate (MNXM9) = N-(octanoyl)-sphing-4-enine-1-phosphate (MNXM46170) + H2O (WATER)
Mass and charge balanced.
Compounds:
- N-octanoylsphing-4-enine (MNXM147181; chebi:45815), C26H51NO3, charge 0, SMILES CCCCCCCCCCCCC/C=C/[C@@H](O)[C@H](CO)NC(=O)CCCCCCC
- phosphate (MNXM9; chebi:43474), HO4P, charge -2, SMILES [H]OP(=O)([O-])[O-]
- N-(octanoyl)-sphing-4-enine-1-phosphate (MNXM46170; chebi:85376), C26H50NO6P, charge -2, SMILES CCCCCCCCCCCCC/C=C/[C@@H](O)[C@H](COP(=O)([O-])[O-])NC(=O)CCCCCCC
- H2O (WATER; mnx:WATER), H2O, charge 0, SMILES [H]O[H]

The same reaction in each source database:
- Rhea 62040: N-(octanoyl)-sphing-4-enine-1-phosphate + H2O = N-octanoylsphing-4-enine + phosphate
